# Sertoli cells
Organism: Homo sapiens
Source: PanglaoDB, cell type

Members (71):
- AARD, ABCG8, AMH, AMHR2, ANKRD7, AR, BCAR3, CD46, CD55, CLDN11, CLU, CST9, CTSA, CXCL12, DEFB119, DES, DHH, DIAPH2, EPS8, FAS, FASLG, FSHR, GAMT, GATA1, GATA4, GATA6, GBA2, GDNF, HES5, HSD17B1, HSD17B3, HSPBAP1, INHA, INHBB, KITLG, MAFB, MEIG1, MRO, MSI1, NF2, NOTCH2, NR1H2, NXF3, O35660, OCLN, P20826, P51670, P70675, PADI2, PFKFB3
- PHF7, PRLR, PRND, Q80SW5, Q91WP6, Q9DAN8, RXRB, SCX, SEMA5B, SERPINB9, SERPING1, SHBG, SLC16A3, SOX9, STAR, STIM1, TF, TMEM184A, WFDC2, WNT6, WT1